Organism: Corynebacterium glutamicum (strain ATCC 13032 / DSM 20300 / JCM 1318 / BCRC 11384 / CCUG 27702 / LMG 3730 / NBRC 12168 / NCIMB 10025 / NRRL B-2784 / 534)

Sub-pathway: 3-dehydroquinate from D-quinate (NAD(+) route)
Member: Quinate/shikimate dehydrogenase (NAD(+)), gene aroE (Cgl0424), UniProt Q9X5C9, EC 1.1.1.-, 1.1.1.24
  L-quinate + NAD(+) = 3-dehydroquinate + NADH + H(+) [RHEA:22364] PMID:18566515, PMID:23929881
  shikimate + NAD(+) = 3-dehydroshikimate + NADH + H(+) [RHEA:17741] PMID:18566515, PMID:23929881
  Function: Involved in the biosynthesis of the chorismate, which leads to the biosynthesis of aromatic amino acids, and plays a key role in the quinate degradation pathway. Catalyzes the NAD(+)-dependent oxidation of both quinate and shikimate to 3-dehydroquinate and 3-dehydroshikimate, respectively. It can only use NAD.
  Evidence for the pathway: curator inference

Pathway: 3,4-dihydroxybenzoate biosynthesis (aromatic compound metabolism) in Corynebacterium glutamicum (strain ATCC 13032 / DSM 20300 / JCM 1318 / BCRC 11384 / CCUG 27702 / LMG 3730 / NBRC 12168 / NCIMB 10025 / NRRL B-2784 / 534).
